Organism: Saccharomyces cerevisiae S288C
EC: 5.3.1.9
Copies in the complex: 2

## Reactions catalysed
Fructose 6-phosphate <=> Glucose 6-phosphate
β-D-Glucose 6-phosphate <=> Fructose 6-phosphate
Glucose 6-phosphate => β-D-fructofuranose 6-phosphate
Fructose 6-phosphate => β-D-Glucose 6-phosphate
β-D-Fructose 6-phosphate <=> Glucose 6-phosphate
β-D-Fructose 6-phosphate => β-D-Glucose 6-phosphate

Enzyme or complex: Glucose-6-phosphate isomerase (PGI1, UniProt P12709)